Signaling mechanisms for TRPM2 and TRPM8 activation
TRPM Channels in Human Diseases. Ivanka Jimenez, et al. Cells. 2020 Dec;9(12):2604. PMC7761947, F3

Signaling mechanisms for TRPM2 and TRPM8 activation. (a) NAD+ and reactive oxygen species (ROS), including H2O2, accumulate during inflammation and tissue damage may trigger TRPM2. NAD+ may be converted to ADPR and cADPR. ROS can also cross the plasma membrane and mobilize ADPR from mitochondria and both ROS and cADPR can synergize with ADPR to activate TRPM2. Additionally, ADPR is generated from NAD+ via poly-ADPR during ROS-induced damage through the activation of PARP (poly(ADP-ribose) polymerase)-ADPR-dependent mechanisms in inflammatory cells. Free cytosolic ADPR can act on the NUDT9-H of TRPM2 channels, enabling Ca2+ influx across the plasma membrane and/or release of intracellular Ca2+, raising the Ca2+ concentration in the cytosol. On the other hand, ROS induces cytokine production (pro-inflammatory response), which may alter intracellular calcium levels. A Ca2+ increase will activate different physiological processes including gene expression through Ca2+-dependent signaling pathways such as apoptosis, cell migration and cytoskeleton remodeling. Moreover, TRPM2 may detect increased temperatures to prevent overheating, limiting the fever response. (b) Cold temperature, menthol or icilin can stimulate the activity of the TRPM8 ion channels. Upon activation, the TRPM8 channel changes conformation and permits extracellular Ca2+ to flow through it across membranes. This results in the activation of Ca2+-sensitive PLC and the hydrolysis of PIP2, which produces inositol 1,4,5-triphosphate (IP3) that causes the release of Ca2+ from the intracellular stores and generates diacylglycerol (DAG). The elevated Ca2+ level or DAG can activate protein kinase C (PKC), which, in turn, activates RAF in the ERK pathway. Therefore, transcriptional activation of genes stimulates cellular proliferation, survival and invasion, which contribute to cancer growth and metastasis. Created with BioRender.com.

Possible Homo sapiens genes, matched automatically to the figure's text: TRPM2, IL16, TRPM8
